N-acetylglucosamine metabolism
Source: PANTHER, through Pathway Commons. Organism: Homo sapiens.
The pairs below are inferred automatically from reactions and complexes. Any citations are for those, not for the pair itself.

Binary relations derived from the pathway's reactions:
AMDHD2 catalyses a step that precedes the step catalysed by GFPT1, GFPT2; GNPDA1, GNPDA2 [PMID 9438414, 9714720, 12616532, 12965206, 21073341, 22692205].
aldehydo-D-glucosamine 6-phosphate is consumed under control of GFPT1, GFPT2, GNPDA1, GNPDA2.
N-acetylneuraminates is consumed under control of NPL.
glutamine is consumed under control of GFPT1, GFPT2.
acetyl-CoA is used to produce N-acetyl-alpha-D-glucosamine 1-phosphate, coenzyme A.
Each of N-acetyl-alpha-D-glucosamine 1-phosphate, UTP(4-) is used to produce UDP-N-acetyl-alpha-D-glucosamine.
aldehydo-D-glucosamine 6-phosphate is used to produce ammonia, glutamate(2-), keto-D-fructose 6-phosphate.
N-acetylneuraminates is used to produce N-acetylmannosamine, pyruvate.
glutamine is used to produce glutamate(2-), keto-D-fructose 6-phosphate.
AMDHD2 controls production of acetate, aldehydo-D-glucosamine 6-phosphate.
Each of GFPT1, GFPT2 controls production of glutamate(2-), keto-D-fructose 6-phosphate.
Each of GNPDA1, GNPDA2 controls production of ammonia, keto-D-fructose 6-phosphate.
NPL controls production of pyruvate [PMID 16147865, 22692205]; N-acetylmannosamine.
N-acetyl-alpha-D-glucosamine 1-phosphate reacts with UTP(4-).
aldehydo-D-glucosamine 6-phosphate reacts with glutamine.

Genes (6): AMDHD2, GFPT1, GFPT2, GNPDA1, GNPDA2, NPL
Small molecules (14): N-acetyl-alpha-D-glucosamine 1-phosphate; N-acetylmannosamine; N-acetylneuraminates; UDP-N-acetyl-alpha-D-glucosamine; UTP(4-); acetate; acetyl-CoA; aldehydo-D-glucosamine 6-phosphate; ammonia; coenzyme A; glutamate(2-); glutamine; keto-D-fructose 6-phosphate; pyruvate